octadecynoate (cpd15270) in ModelSEED biochemistry

formula C18H31O2, charge -1, mass 279.0

Synonyms: octadecadienoate (n-C18:2)

BiGG ocdcya

Formed in:
- H2O + Octadecynoyl-ACP <=> ACP + octadecynoate (rxn09454, EC 3.1.2.14)
- octadecynoate [outside] <=> octadecynoate [inside] (rxn09667)
- H2O + 0.005 Lecithin <=> H+ + 0.27 Palmitate + 0.5 Glycerophosphocholine + 0.05 ocdca + 0.02 Decanoate + 0.06 ddca + 0.1 Myristic acid + 0.17 hexadecenoate + 0.24 octadecenoate + 0.09 octadecynoate (rxn30421)
- H2O + 0.02 acyl-glycerolphosphoglycerol (S. typhimurium) <=> H+ + 0.69 Palmitate + 0.02 ocdca + Glycerophosphoglycerol + 0.13 Myristic acid + 0.04 hexadecenoate + 0.03 octadecenoate + 0.03 octadecynoate + 0.06 Octadecatetraenoic acid (n-C18:4) (rxn30489)
- H2O + 0.02 acyl-glycerophosphoethanolamine (S. typhimurium) <=> H+ + 0.69 Palmitate + Glycerophosphoethanolamine + 0.02 ocdca + 0.13 Myristic acid + 0.04 hexadecenoate + 0.03 octadecenoate + 0.03 octadecynoate + 0.06 Octadecatetraenoic acid (n-C18:4) (rxn30490)
- H2O + 0.02 Phosphatidylglycerol (S. typhimurium) <=> H+ + 0.69 Palmitate + 0.02 ocdca + 0.13 Myristic acid + 0.04 hexadecenoate + 0.03 octadecenoate + 0.03 octadecynoate + 0.02 acyl-glycerolphosphoglycerol (S. typhimurium) + 0.06 Octadecatetraenoic acid (n-C18:4) (rxn30517)
- H2O + 0.02 Phosphatidylethanolamine (S. typhimurium) <=> H+ + 0.69 Palmitate + 0.02 ocdca + 0.13 Myristic acid + 0.04 hexadecenoate + 0.03 octadecenoate + 0.03 octadecynoate + 0.02 acyl-glycerophosphoethanolamine (S. typhimurium) + 0.06 Octadecatetraenoic acid (n-C18:4) (rxn30518)
Consumed in:
- ATP + CoA + H+ + octadecynoate <=> PPi + AMP + Octadecynoyl-CoA (rxn09447, EC 6.2.1.3)